MNXR96625: Ethanolamine phosphotransferase (C18:2,C18:1)

Reaction: CMP + Phosphatidylethanolamine (homo sapiens, C18:2, C18:1) = CDP-ethanolamine + Diacylglycerol (homo sapiens, C18:2, C18:1)
Not balanced or not checked.
Compounds:
- CMP (MNXM1103302; chebi:60377), C9H12N3O8P, charge -2, SMILES NC1=NC(=O)N([C@@H]2O[C@H](COP(=O)([O-])[O-])[C@@H](O)[C@H]2O)C=C1
- Phosphatidylethanolamine (homo sapiens, C18:2, C18:1) (MNXM148428; biggM:pe_hs_18_2_18_1)
- CDP-ethanolamine (MNXM1103456; chebi:57876), C11H19N4O11P2, charge -1, SMILES NC1=NC(=O)N([C@@H]2O[C@H](COP(=O)([O-])OP(=O)([O-])OCC[NH3+])[C@@H](O)[C@H]2O)C=C1
- Diacylglycerol (homo sapiens, C18:2, C18:1) (MNXM146269; biggM:dag_hs_18_2_18_1)

The same reaction in each source database:
- BiGG CEPTE_18_2_18_1 (Ethanolamine phosphotransferase (C18:2,C18:1)): CMP C9H12N3O8P + H+ + Phosphatidylethanolamine (homo sapiens, C18:2, C18:1) = CDPethanolamine C11H19N4O11P2 + Diacylglycerol (homo sapiens, C18:2, C18:1)
